15 epi-lipoxin B4 (cpd33389) in ModelSEED biochemistry

formula C20H31O5, charge -1, mass 351.462; SMILES CCCCC[C@@H](O)[C@H](O)/C=C/C=C/C=C\C=C\[C@@H](O)CCCC(=O)[O-]; InChIKey UXVRTOKOJOMENI-SKYGSKSRSA-M

Synonyms: 5S,14R,15R-trihydroxy-6E,8Z,10E,12E-eicosatetraenoate; epi-Lipoxin B4

MetaCyc CPD66-54

Formed in:
- O2 + (15R)-hydroxyeicosapentaenoate => 15 epi-lipoxin B4 (rxn46092)
- H2O + (7E,9E,11Z,13E,15R)-(5S,6S)-5,6-epoxyicosa-15-hydroxy-7,9,11,13-tetraenoate <=> 15 epi-lipoxin B4 (rxn58925)